Caption: Pathway analysis of metabolites with significant differentially quantified concentrations using MetaboAnalyst–. Red indicates upregulation in DEL and green denotes downregulation. Grey represents metabolites not included in our targeted metabolomics protocol. Superscripts signify direction of change for the metabolites that did not exhibit significant differential concentrations. The +, −, and × superscripts indicate upregulated (in DEL), downregulated (in DEL), and signal too low or not present, respectively. (a) At PREOP, the valine, leucine, and isoleucine biosynthesis pathway was the only one with metabolites with significantly differentially quantified concentrations (FDR < 0.04). Dashed boxes represent the reactions that are specific to human. (b) At POD2, the citrate cycle pathway was the most significantly enriched.
Paper: Targeted metabolomics analysis of postoperative delirium. Bridget A. Tripp, et al. Sci Rep. 2021;11:1521. PMC7810737, F3
Pathway figure: Targeted metabolomics analysis of postoperative delirium
